A KEGG ortholog group

## Functional classification
KEGG Orthology (KO) > Brite Hierarchies > Protein families: genetic information processing > Ribosome biogenesis
KEGG Orthology (KO) > Brite Hierarchies > RNA family > Non-coding RNAs
Ribosome biogenesis > Related small nucleolar RNAs > Box H/ACA snoRNAs > SnoRNAs act as guides for pseudouridynation
Non-coding RNAs > Small nucleolar RNA

This ortholog is small nucleolar RNA SNORA58.
KEGG ortholog K26343
Symbol: SNORA58, ACA58

## Genes in model organisms
Homo sapiens (human): SNORA58B, 124900439, SNORA58
Mus musculus (house mouse): Gm24608

## References
Kiss AM et al. Human box H/ACA pseudouridylation guide RNA machinery. Mol Cell Biol 24:5797-807 (2004) doi:10.1128/MCB.24.13.5797-5807.2004
